Proposed metabolic pathway for the reduction of ferulic acid to HMPA in W
Reduction of ferulic acid as an electron acceptor under anaerobic conditions by the heterofermentative lactic acid bacterium Weissella cibaria. Ryoji Mitsui, et al. Appl Environ Microbiol. 2026 Apr;92(4). PMC13101492, F6

Proposed metabolic pathway for the reduction of ferulic acid to HMPA in W. cibaria. Ferulic acid is first converted to feruloyl-CoA by FarA (ferulate CoA-transferase) using acetyl-CoA as the CoA donor. Subsequently, feruloyl-CoA is reduced to HMPA-CoA by FarB (feruloyl-CoA reductase) in the presence of FAD and NADH. Finally, HMPA is formed following the release of CoA from HMPA-CoA
